Text mining of the figure suggests these Homo sapiens genes: ABCA1, SPHK1, NOX4, GLIPR2, CXCL1, HPGD, POSTN, HBEGF, PLAU, EFNB1, DET1, CLU, CTNND2, MAGI2, SAA1, DPYSL3, TIMP3, EBPL, ICAM1, RNF213, NEFM, EDNRA, HS3ST2, ZNF606, ITGB4, TROAP, NTF3, FGF2, ACSL3, FAM27C, CP, TMEM158, MMP9, PRKCD, PTN, SYNE2, ANK3, CRLF1, RNF183, ADAM19, TPM1, MMP7, F2RL2, ARG2, NOTCH2, MGMT, TGFBR1, CLEC18B, E2F1, ADAMTS9, UTY, RAP1GAP, SYTL2, HLA-DPB1, CSMD2, GPRIN2, VEGFC, CFTR, HMGCR, EREG, BRK1, GPR179, NEFH, TRIM16L, BCL2, PDLIM7, SFRP1

Caption: . Downstream effect analysis: Ingenuity Pathway Analysis (IPA) Downstream Effect Analysis-based network presenting the mapping of most significant genes connection with renal associated diseases and functions.
Paper: Comparative Gene Expression Profiling of Primary and Metastatic Renal Cell Carcinoma Stem Cell-Like Cancer Cells. Mohammed I. Khan, et al. PLoS One. 2016;11(11):e0165718. PMC5094751, Fig 12
Pathway figure: Comparative Gene Expression Profiling of Primary and Metastatic Renal Cell Carcinoma Stem Cell-Like Cancer Cells
